A KEGG ortholog group

[Reactions catalysed]
L-Lysine + NAD+ + H2O <=> L-2-Aminoadipate 6-semialdehyde + NADH + Ammonia + H+ (R00446)
(S)-2,3,4,5-Tetrahydropyridine-2-carboxylate + H2O <=> L-2-Aminoadipate 6-semialdehyde (R02317)

[Pathways]
Tropane, piperidine and pyridine alkaloid biosynthesis (map00960)
Metabolic pathways (map01100)
Biosynthesis of secondary metabolites (map01110)

[Functional classification]
Enzymes > 1. Oxidoreductases > 1.4  Acting on the CH-NH2 group of donors > 1.4.1  With NAD+ or NADP+ as acceptor > 1.4.1.18  this ortholog

This ortholog is lysine 6-dehydrogenase.
KEGG ortholog K19064
Symbol: lysDH
EC: 1.4.1.18

[Cross-references]
GO: 0050303

[References]
Heydari M et al. Highly stable L-lysine 6-dehydrogenase from the thermophile Geobacillus stearothermophilus isolated from a Japanese hot spring: characterization, gene cloning and sequencing, and expression. Appl Environ Microbiol 70:937-42 (2004) doi:10.1128/AEM.70.2.937-942.2004
